Regulon: NrtR regulon
Organism: Bifidobacterium longum subsp. infantis ATCC 15697
Source: RegPrecise 3
Regulator type: Transcription factor
Size: 5 genes in 1 operons
Method: comparative genomics reconstruction; positions are relative to the first gene's start codon
Biological process: NAD biosynthesis
Effector: Adenosine diphosphate ribose
Regulator family: NrtR
Regulator locus tag: Blon_0909
Regulog: NrtR - Bifidobacteriaceae

Regulated operons:
Operon nrtR-nadA-nadB-nadC-sufS
  Site: TTATGGTCATTGTGACTATAA at -75 (score 6.4)
  nrtR (Blon_0909): Nudix-related transcriptional regulator NrtR
  nadA (Blon_0910): Quinolinate synthetase (EC 4.1.99.-)
  nadB (Blon_0911): L-aspartate oxidase (EC 1.4.3.16)
  nadC (Blon_0912): Quinolinate phosphoribosyltransferase [decarboxylating] (EC 2.4.2.19)
  sufS (Blon_0913): Cysteine desulfurase (EC 2.8.1.7)
